Reaction: UTP:D-fructose-6-phosphate 1-phosphotransferase
KEGG reaction R00769

Equation:
UTP + D-Fructose 6-phosphate <=> UDP + D-Fructose 1,6-bisphosphate

Compounds:
* UDP (C00015, C9H14N2O12P2)
* UTP (C00075, C9H15N2O15P3)
* D-Fructose 6-phosphate (C00085, C6H13O9P)
* D-Fructose 1,6-bisphosphate (C00354, C6H14O12P2)

Substrate-product pairs:
* UDP / UTP (RC00002)
* D-Fructose 6-phosphate / D-Fructose 1,6-bisphosphate (RC00017)

Enzymes:
* 6-phosphofructokinase (EC 2.7.1.11)
